Type: protein
Organism: Homo sapiens

Curated causal relations that act on it:
1. SGK3 (Serine/threonine-protein kinase Sgk3) down-regulates the activity of [this protein] by phosphorylation.
  Evidence (PMID 23201781; Homo sapiens): AIP4 is phosphorylated by CISK in vitro on WW domain residues, which may impact its ability to interact with and ubiquitinate substrate proteins. Expression of a constitutively active CISK inhibits CXCR4 degradation, possibly by attenuating CXCR4 binding to and ubiquitination by AIP4 and/or modulating the action of AIP4 on a protein involved in CXCR4 endosomal sorting .

Regulated entity: ARL6IP4
Identifier: Q66PJ3
Protein name: ADP-ribosylation factor-like protein 6-interacting protein 4